nr1d1, nuclear receptor subfamily 1, group d, member 1 (Danio rerio)

Lipid-related gene in the LIPID MAPS Proteome Database (LMP011919). Gene ID 494487. UniProt Q6TNS3.

Synonyms: Eip75B
Similarity: Belongs to the nuclear hormone receptor family.
Similarity: Contains nuclear receptor DNA-binding domain.
GO function: RNA polymerase II core promoter proximal region sequence-specific DNA binding transcription factor activity involved in negative regulation of transcription (IDA); sequence-specific DNA binding (IDA); steroid hormone receptor activity (IEA); thyroid hormone receptor activity (IEA); zinc ion binding (IEA)
GO process: negative regulation of transcription from RNA polymerase II promoter (IDA)
GO component: nucleus (IEA)
Domains: Nuclear hormone receptor, ligand-binding; Nuclear hormone receptor, ligand-binding, core; Steroid hormone receptor; Thyroid hormone receptor; Zinc finger, NHR/GATA-type; Zinc finger, nuclear hormone receptor-type